Organism: Homo sapiens
Source: PhosphoSitePlus regulatory sites

Modified sites with a known effect (1):
- S43 phosphorylation: NRIAAQKsRQRQTQK | domain bZIP_1 | process: transcription, inhibited | PMID 12809553

Protein: BATF (basic leucine zipper ATF-like transcription factor)
Protein type: DNA-binding; Transcription factor
UniProt: Q16520
